MCTS2 (Homo sapiens): relations recorded in Comparative Toxicogenomics Database

MCTS2 is affected by 17beta-estradiol [PMID 31614463]; cisplatin [PMID 27392435]; sunitinib [PMID 31533062].